# trpR regulon

Organism: Escherichia coli str. K-12 substr. MG1655
Source: Abasy Atlas

Repressed targets (12):
- yaiA (b0389), predicted protein: strong evidence
- trpL (b1265), trp operon leader peptide: strong evidence
- mtr (b3161), tryptohan / indole:H+ symporter Mtr: strong evidence
- trpC (b1262), indole-3-glycerol phosphate synthase/phosphoribosylanthranilate isomerase: strong evidence
- trpA (b1260), tryptophan synthase, α subunit: strong evidence
- trpD (b1263), anthranilate synthase component II: strong evidence
- trpE (b1264), anthranilate synthase component I: strong evidence
- trpB (b1261), tryptophan synthase, β subunit: strong evidence
- trpR (b4393), TrpR: strong evidence
- aroH (b1704), AroH: strong evidence
- aroL (b0388), shikimate kinase II: strong evidence
- aroM (b0390), conserved protein: strong evidence

Regulator gene: b4393, DNA-binding transcriptional repressor TrpR
